Pathway figure: Activation of JAK/STAT5 signalling
Paper: Involvement of STAT5 in Oncogenesis. Clarissa Esmeralda Halim, et al. Biomedicines. 2020 Sep;8(9):316. PMC7555335, F2

Caption: Activation of JAK/STAT5 signalling. (a) Upon the binding of ligands (e.g., cytokines) to their respective receptors, the receptors dimerise, allowing JAKs to phosphorylate each other as well as the receptor. Free STAT5 monomers in the cytosol are recruited to the receptor and are phosphorylated on their tyrosine residue by JAKs. (b) Phosphorylated STAT5 dimerises; the SH2 domain of one STAT5 interacts with the phospho-tyrosine (pY) region of the reciprocal STAT5. (c) The STAT5 dimer translocates into the nucleus and binds to interferon gamma activated sited (GAS) elements, recruiting cofactors, such as bromodomain and extra-terminal domain (BET) family proteins, to regulate the transcription of its target genes, for example cyclin D and the serine/threonine kinase Pim-1. (d) Negative regulators of the JAK/STAT5 pathway, tyrosine phosphatase SHP-2, suppressor of cytokine signalling (SOCS) and protein inhibitors of activated STAT (PIAS), could modulate the activation of the pathway.
